Galc (MGI:MGI:95636)
Organism: Mus musculus
Type: Gene Ontology causal activity model

Annotated activities:
- Galc has galactosylceramidase activity [PMID 11371512]
- Galc acts causally upstream of or within galactosylceramide catabolic process [PMID 11371512]
- Galc acts causally upstream of or within myelination [PMID 11371512]
Other statements:
- Galc (located in lysosome) [PMID 11734583]
- Galc (located in mitochondrion) [PMID 18614015]